Text mining of the figure suggests these Homo sapiens genes: CD44, CTNNB1, WNT7B, FZD10, GSK3B, RBX1, BTRC, APC, CER1, FZD4, SMAD4, SMAD1, SMAD3, SMAD2, IDS, CBY1, TLE4, FZD1, RNF43, FST, SMAD5, LTBP1

Caption: Model of key changes in Wnt and TGFβ family pathways associated with regulating regenerative vs. fibrotic repair Based on the transcriptional analysis there is the potential for distinct regulation of canonical and noncanonical Wnt signaling and TGFβ family pathways associated with regenerative wound healing vs. fibrosis. (A) Key changes associated with canonical and noncanonical Wnt signaling: 1) Engagement of distinct Wnt ligands and FZD receptors to drive differential signaling in response to lens injury. 2) Discrete extracellular environments. During wound healing Wnt signaling may be dampened by an extracellular environment rich with Wnt inhibitors, including sFRPs and CER1. In contrast, fewer families of Wnt inhibitors are upregulated with fibrosis countered by increased expression of extracellular Wnt activators, RSPOs to enhance Wnt signaling, accompanied by increased accumulation of Dishevelled. 3) Intracellular regulation of β-catenin ubiquitination may be upregulated with wound healing vs. fibrosis to also dampen canonical Wnt signaling due to increased expression of genes involved in β-catenin ubiquitination (RBX1, BTRC) (highlighted within the boxed region). Still, there is the potential to control Wnt signaling with fibrosis at the transcriptional level due to upregulation of CBY1 and TLE4 (see box). 4) Lastly, there is the potential to specifically activate the Wnt–Ca2+ pathway via NFAT1 and NFAT2 during fibrosis. (B) Key changes associated with the TGFβ superfamily: 1) Wound healing is accompanied by a potential increase in BMP signaling due to increased SMAD1 expression, as well as by an increase in expression of IDs. 2) Fibrosis is associated with the potential to augment TGFβ signaling due to increased expression of TGFβ signaling components: elevated TGF-β ligand and receptor expression and increased SMAD3 effector and thrombospondin 1 to activate TGFβ. Increased LTBP1 may promote increased storage of latent TGF-β binding to the extracellular matrix (ECM) for later activation. 3) Elevated INHBA and activin receptors may augment activin signaling pathways with fibrosis. 4) The BMP signaling pathway and environment for fibrosis is complex, involving increased expression of pathway elements to promote BMP signaling, including BMP ligands and receptors countered at the same time by an increased expression of extracellular inhibitors FST, CER1, and NOG2 to limit BMP signaling. Increased expression of BMP4 and BMP7, well known antagonists of TGFβ are also present, which may limit the amplitude of the fibrotic response. 5) Lastly, ID function, potentially downstream of TGFβ and/or BMP signaling was found to be required for both regenerative and fibrotic repair. Created using BioRender.com
Paper: Distinct transcriptional regulation of the Wnt and TGFβ signaling families associated with wound healing and fibrotic outcomes to lens injury. Catherine Lalman, et al. Exp Eye Res. 2025 Dec;261(NA). PMC13107971, F11
Pathway figure: Key changes in Wnt and TGFB family pathways associated with regulating regenerative vs
